Organism: Rattus norvegicus
Source: PhosphoSitePlus regulatory sites

Modified sites with a known effect (1):
- S332 phosphorylation: STPKSKQsPISTPTS | process: cell growth, altered | note: controls axon branching morphogenesis | PMID 21159948

Protein: Dcx (doublecortin)
Protein type: Cytoskeletal; Motility/polarity/chemotaxis
UniProt: Q9ESI7
